Drug: Ombitasvir, paritaprevir and ritonavir
KEGG drug D10745
Also called: Technivie (TN)

Properties:
  Component: (Ombitasvir hydrate | Ombitasvir), (Paritaprevir hydrate | Paritaprevir), Ritonavir

Efficacy:
  Antiviral

Diseases:
  Chronic hepatitis C virus infection

Targets:
  HCV NS3/4A protease
  HCV NS5A
  HIV protease

Pathways of the targets:
  Viral genome structure (ko03230)
  Viral replication (ko03240)
  Viral life cycle - HIV-1 (ko03250)
  Hepatitis C (ko05160)

Metabolism:
  Enzyme: CYP3A4, CYP3A5
  Transporter: ABCB1, SLCO1B1, SLCO1B3, ABCG2

Interactions:
  CYP inhibition: CYP3A4
  Transporter inhibition: ABCB1, SLCO1B1, SLCO1B3, ABCG2

Class:
  Antiviral
  DG03198  Anti-HCV agent
  Metabolizing enzyme substrate
  DG01633  CYP3A/CYP3A4 substrate
  DG02913  CYP3A4 substrate
  DG02925  CYP3A5 substrate
  Metabolizing enzyme inhibitor
  DG02852  CYP3A/CYP3A4 inhibitor
  DG01522  CYP3A4 inhibitor
  Transporter substrate
  DG01665  ABCB1 substrate
  DG01913  ABCG2 substrate
  DG02856  SLCO1B1 substrate
  DG02932  SLCO1B3 substrate
  Transporter inhibitor
  DG01622  ABCB1 inhibitor
  DG02862  ABCG2 inhibitor
  DG02865  SLCO1B1 inhibitor
  DG02907  SLCO1B3 inhibitor

Classification:
  Anatomical Therapeutic Chemical (ATC) classification > J ANTIINFECTIVES FOR SYSTEMIC USE > J05 ANTIVIRALS FOR SYSTEMIC USE > J05A DIRECT ACTING ANTIVIRALS > J05AP Antivirals for treatment of HCV infections > J05AP53 Ombitasvir, paritaprevir and ritonavir
  Drug groups > Antiviral > DG03198  Anti-HCV agent
  Drug groups > Metabolizing enzyme substrate > DG01633  CYP3A/CYP3A4 substrate > DG02913  CYP3A4 substrate
  Drug groups > Metabolizing enzyme substrate > DG02925  CYP3A5 substrate
  Drug groups > Metabolizing enzyme inhibitor > DG02852  CYP3A/CYP3A4 inhibitor > DG01522  CYP3A4 inhibitor
  Drug groups > Transporter substrate > DG01665  ABCB1 substrate
  Drug groups > Transporter substrate > DG01913  ABCG2 substrate
  Drug groups > Transporter substrate > DG02856  SLCO1B1 substrate
  Drug groups > Transporter substrate > DG02932  SLCO1B3 substrate
  Drug groups > Transporter inhibitor > DG01622  ABCB1 inhibitor
  Drug groups > Transporter inhibitor > DG02862  ABCG2 inhibitor
  Drug groups > Transporter inhibitor > DG02865  SLCO1B1 inhibitor
  Drug groups > Transporter inhibitor > DG02907  SLCO1B3 inhibitor
  Antimicrobials > Antivirals > Polyprotein cleavage inhibitor > HCV NS3/4A inhibitor
  New drug approvals in Europe [br08329.html] > European public assessment reports (EPAR) authorised medicine
  New drug approvals in Japan [br08318.html] > Drugs with new active ingredients
  Drug metabolizing enzymes and transporters [br08309.html] > Drug metabolizing enzymes
  Drug metabolizing enzymes and transporters [br08309.html] > Drug transporters

Comment:
  Paritaprevir is an inhibitor and a substrate of P-gp, BCRP and OATP1B1/1B3.
  Ombitasvir is metabolized by P-gp.
  Ritonavir is an inhibitor and a substrate of P-gp; it is also an inhibitor of CYP3A4 and BCRP.
  ATC code: J05AP53

Cross-references:
  PubChem: 254741706
